Pathway: L-serine biosynthesis
Organism: Campylobacter lari (strain RM2100 / D67 / ATCC BAA-1060)

Class: Amino-acid biosynthesis

Sub-pathway: L-serine from 3-phospho-D-glycerate
Step 2 of 3: Phosphoserine aminotransferase, gene serC (Cla_1350), UniProt B9KDM7, EC 2.6.1.52
  O-phospho-L-serine + 2-oxoglutarate = 3-phosphooxypyruvate + L-glutamate [RHEA:14329]
  4-(phosphooxy)-L-threonine + 2-oxoglutarate = (R)-3-hydroxy-2-oxo-4-phosphooxybutanoate + L-glutamate [RHEA:16573]
  Cofactors: pyridoxal 5'-phosphate
  Location: Cytoplasm
  Evidence for the pathway: by sequence model
